Organism: Mus musculus

Ligands in cell-cell communication lists:
1. A0A0G2JEU2: listed by OmniPath ligrecextra; inhibition
2. A6H5Z6: listed by OmniPath ligrecextra; inhibition
3. Grem1 (Gremlin-1): listed by OmniPath ligrecextra; inhibition
4. Grem2 (Gremlin-2): listed by OmniPath ligrecextra; inhibition
5. Lefty1 (Left-right determination factor 1): listed by OmniPath ligrecextra; inhibition
6. Lefty2 (Left-right determination factor 2): listed by OmniPath ligrecextra; inhibition
7. Nbl1 (Neuroblastoma suppressor of tumorigenicity 1): listed by OmniPath ligrecextra; inhibition
8. Nog (Noggin): listed by OmniPath ligrecextra; inhibition; PMID 11580864

Receptor: Bmp5
Protein name: Bone morphogenetic protein 5